Regulon: CPAR2_501290 regulon (part 1 of 2)
Species: Candida parapsilosis CDC317
Database: YEASTRACT+
Systematic name: CPAR2_501290
Targets: 3254 genes: 0 with DNA binding evidence, 3254 with expression evidence, 0 with both
Sign: positive means that the factor raises the gene's expression

RNA-seq - wt vs TF mutant (indirect evidence; PMID 25233198). Strain CDC317. Condition: Biofilm growth (SD medium, 50 mM glucose, 37.C). Genes positively regulated (11):
CPAR2_104870, CPAR2_105760, CPAR2_108520, CPAR2_109545, CPAR2_202120, CPAR2_206890, CPAR2_207540, CPAR2_208200, CPAR2_300670, CPAR2_400270, CPAR2_702590

RNA-seq - wt vs TF mutant (indirect evidence; PMID 25233198). Strain CDC317. Condition: Biofilm growth (SD medium, 50 mM glucose, 37.C). Genes negatively regulated (5):
CPAR2_203440, CPAR2_203850, CPAR2_205460, CPAR2_801770, CPAR2_809010

RNA-seq analysis - WT vs TF Deletion (indirect evidence; PMID 25233198). Strain CLIB214. Condition: Grown in SD medium with 50 mM glucose at 37 ºC to and A600 of 1. Transcription factor gene deletion. Genes negatively regulated (1591):
18S-rRNA, 5.8S-rRNA, AOX2, ARG1, ARO1, ARO2, BAT21, CAT8, CEK1, CHA1, COX4, CPAR2_100040, CPAR2_100050, CPAR2_100060, CPAR2_100140, CPAR2_100180, CPAR2_100190, CPAR2_100210, CPAR2_100220, CPAR2_100230, CPAR2_100240, CPAR2_100250, CPAR2_100260, CPAR2_100380, CPAR2_100390,
CPAR2_100440, CPAR2_100450, CPAR2_100530, CPAR2_100540, CPAR2_100580, CPAR2_100600, CPAR2_100640, CPAR2_100650, CPAR2_100660, CPAR2_100770, CPAR2_100780, CPAR2_100800, CPAR2_100840, CPAR2_100880, CPAR2_100900.1, CPAR2_100920, CPAR2_100930, CPAR2_100940, CPAR2_100960, CPAR2_100970, CPAR2_101110, CPAR2_101160, CPAR2_101170, CPAR2_101210, CPAR2_101340,
CPAR2_101390, CPAR2_101410, CPAR2_101470, CPAR2_101580, CPAR2_101610, CPAR2_101650, CPAR2_101670, CPAR2_101850, CPAR2_101920, CPAR2_101930, CPAR2_101970, CPAR2_101980, CPAR2_102000, CPAR2_102030, CPAR2_102060, CPAR2_102080, CPAR2_102130, CPAR2_102160, CPAR2_102250, CPAR2_102270, CPAR2_102330, CPAR2_102340, CPAR2_102360, CPAR2_102400, CPAR2_102440,
CPAR2_102450, CPAR2_102460, CPAR2_102470, CPAR2_102500, CPAR2_102570, CPAR2_102630, CPAR2_102640, CPAR2_102660, CPAR2_102670, CPAR2_102720, CPAR2_102770, CPAR2_102810, CPAR2_102840, CPAR2_102860, CPAR2_102870, CPAR2_102900, CPAR2_102930, CPAR2_103000, CPAR2_103010, CPAR2_103030, CPAR2_103040, CPAR2_103090, CPAR2_103120, CPAR2_103140, CPAR2_103220,
CPAR2_103250, CPAR2_103380, CPAR2_103390, CPAR2_103400, CPAR2_103420, CPAR2_103450, CPAR2_103490, CPAR2_103500, CPAR2_103510, CPAR2_103630, CPAR2_103650, HAC1, CPAR2_103750, CPAR2_103800, CPAR2_103810, CPAR2_103820, CPAR2_103850, CPAR2_103890, CPAR2_103910, CPAR2_104010, CPAR2_104030, CPAR2_104040, CPAR2_104100, CPAR2_104110, CPAR2_104130,
CPAR2_104150, CPAR2_104160, CPAR2_104195, CPAR2_104200, CPAR2_104210, CPAR2_104230, CPAR2_104290, CPAR2_104360, CPAR2_104410, CPAR2_104450, CPAR2_104460, CPAR2_104510, CPAR2_104550, CPAR2_104560, CPAR2_104600, CPAR2_104700, CPAR2_104710, CPAR2_104840, CPAR2_104920, CPAR2_104960, CPAR2_104970, CPAR2_105030, CPAR2_105070, CPAR2_105130, CPAR2_105160,
CPAR2_105220, CPAR2_105250, CPAR2_105310, CPAR2_105330, CPAR2_105360, CPAR2_105460, CPAR2_105490, ERG3, CPAR2_105570, CPAR2_105600, CPAR2_105610, CPAR2_105660, CPAR2_105720, CPAR2_105770, CPAR2_105780, CPAR2_105790, CPAR2_105810, CPAR2_105820, CPAR2_105850, CPAR2_105860, CPAR2_105870, CPAR2_105900, CPAR2_105910, CPAR2_105930, CPAR2_106030,
CPAR2_106040, CPAR2_106050, CPAR2_106070, CPAR2_106090, CPAR2_106100, CPAR2_106120, CPAR2_106210, CPAR2_106250, CPAR2_106260, CPAR2_106280, CPAR2_106290, CPAR2_106310, CPAR2_106420, CPAR2_106480, CPAR2_106540, CPAR2_106580, CPAR2_106740, CPAR2_106780, CPAR2_106790, CPAR2_106830, CPAR2_106880, CPAR2_106890, CPAR2_106900, SSA2, CPAR2_106950,
CPAR2_107040, CPAR2_107140, CPAR2_107150, CPAR2_107160, CPAR2_107180, CPAR2_107250, CPAR2_107290, CPAR2_107430, CPAR2_107530, CPAR2_107540, CPAR2_107550, CPAR2_107600, CPAR2_107650, CPAR2_107670, CPAR2_107690, CPAR2_107700, CPAR2_107730, CPAR2_107760, CPAR2_107800, CPAR2_107820, CPAR2_107830, CPAR2_107860, CPAR2_107900, CPAR2_107910, CPAR2_107920,
CPAR2_107950, CPAR2_107960, CPAR2_108000, CPAR2_108130, CPAR2_108140, CPAR2_108170, CPAR2_108230, CPAR2_108320, CPAR2_108330, CPAR2_108360, CPAR2_108370, CPAR2_108380, CPAR2_108390, CPAR2_108420, CPAR2_108430, CPAR2_108440, CPAR2_108460, CPAR2_108510, CPAR2_108530, CPAR2_108620, CPAR2_108670, CPAR2_108690, CPAR2_108700, CPAR2_108720, CPAR2_108910,
CPAR2_108915, CPAR2_108960, CPAR2_109000, CPAR2_109010, CPAR2_109020, CPAR2_109030, CPAR2_109070, CPAR2_109090, CPAR2_109100, CPAR2_109120, CPAR2_109140, CPAR2_109190, CPAR2_109230, CPAR2_109340, CPAR2_109350, CPAR2_109360, CPAR2_109430, CPAR2_109460, CPAR2_109670, CPAR2_109700, CPAR2_109710, CPAR2_109720, CPAR2_109800, CPAR2_109880, CPAR2_109890,
CPAR2_109940, CPAR2_109960, CPAR2_110000, CPAR2_110030, CPAR2_110090, CPAR2_110150, CPAR2_110200, CPAR2_110250, CPAR2_110330, CPAR2_110340, CPAR2_110370, CPAR2_110460, CPAR2_200070, CPAR2_200100, CPAR2_200120, CPAR2_200130, CPAR2_200140, CPAR2_200160, CPAR2_200170, CPAR2_200270, CPAR2_200290, CPAR2_200300, CPAR2_200360, PGA1, CPAR2_200420,
CPAR2_200450, CPAR2_200460, CPAR2_200470, CPAR2_200530, CPAR2_200540, CPAR2_200560, CPAR2_200580, CPAR2_200590, CPAR2_200650, CPAR2_200770, CPAR2_200800, CPAR2_200820, CPAR2_200850, CPAR2_200860, CPAR2_200870, CPAR2_200890, CPAR2_200900, CPAR2_201000, CPAR2_201060, CPAR2_201080, CPAR2_201090, CPAR2_201130, CPAR2_201160, CPAR2_201180, CPAR2_201210,
CPAR2_201250, CPAR2_201270, CPAR2_201290, CPAR2_201360, CPAR2_201410, CPAR2_201450, CPAR2_201470, ERG2, CPAR2_201510, CPAR2_201540, CPAR2_201550, CPAR2_201570, CPAR2_201650, CPAR2_201720, CPAR2_201730, CPAR2_201820, CPAR2_201840, CPAR2_201890, CPAR2_201910, CPAR2_201950, CPAR2_201980, CPAR2_202010, CPAR2_202020, CPAR2_202040, CPAR2_202080,
CPAR2_202110, CPAR2_202140, CPAR2_202190, CPAR2_202200, CPAR2_202210, CPAR2_202330, CPAR2_202340, CPAR2_202360, CPAR2_202430, CPAR2_202470, CPAR2_202510, CPAR2_202550, CPAR2_202600, CPAR2_202620, CPAR2_202630, CPAR2_202650, CPAR2_202670, CGA1, CPAR2_202710, CPAR2_202740, CPAR2_202760, CPAR2_202900, CPAR2_202920, CPAR2_202990, CPAR2_203000,
CPAR2_203020, CPAR2_203050, CPAR2_203120, CPAR2_203170, CPAR2_203190, CPAR2_203240, CPAR2_203260, CPAR2_203280, CPAR2_203370, CPAR2_203420, CPAR2_203460, CPAR2_203470, CPAR2_203480, CPAR2_203490, GND1, CPAR2_203600, CPAR2_203680, CPAR2_203690, CPAR2_203700, CPAR2_203710, CPAR2_203740, CPAR2_203760, CPAR2_203800, CPAR2_203880, CPAR2_203990,
CPAR2_204020, CPAR2_204030, CPAR2_204060, CPAR2_204090, CPAR2_204190, CPAR2_204240, CPAR2_204330, CPAR2_204380, CPAR2_204470, CPAR2_204560, CPAR2_204580, CPAR2_204730, CPAR2_204740, CPAR2_204750, CPAR2_204770, CPAR2_204860, CPAR2_204900, CPAR2_204930, CPAR2_204960, CPAR2_204990, CPAR2_205010, CPAR2_205020, CPAR2_205030, CPAR2_205040, CPAR2_205100,
CPAR2_205160, CPAR2_205260, CPAR2_205270, CPAR2_205300, CPAR2_205340, CPAR2_205370, CPAR2_205390, CPAR2_205430, CPAR2_205440, CPAR2_205450, CPAR2_205470, CPAR2_205520, CPAR2_205570, CPAR2_205590, CPAR2_205600, CPAR2_205630, CPAR2_205640, CPAR2_205690, CPAR2_205710, CPAR2_205720, CPAR2_205730, CPAR2_205790, CPAR2_205840, CPAR2_205860, CPAR2_205870,
CPAR2_205875, CPAR2_205900, CPAR2_205950, CPAR2_206000, CPAR2_206010, CPAR2_206020, CPAR2_206030, CPAR2_206070, CPAR2_206130, CPAR2_206140, CPAR2_206150, CPAR2_206160, CPAR2_206330, CPAR2_206360, CPAR2_206370, CPAR2_206480, CPAR2_206580, CPAR2_206600, CPAR2_206620, CPAR2_206680, CPAR2_206690, CPAR2_206750, CPAR2_206770, CPAR2_206780, CPAR2_206810,
CPAR2_206910, CPAR2_206960, CPAR2_207020, CPAR2_207050, CPAR2_207070, CPAR2_207150, CPAR2_207220, CPAR2_207230, CPAR2_207300, CPAR2_207320, CPAR2_207340, CPAR2_207350, CPAR2_207380, CPAR2_207410, CPAR2_207480, CPAR2_207520, CPAR2_207550, CPAR2_207590, CPAR2_207620, CPAR2_207630, CPAR2_207790, CPAR2_207830, CPAR2_207870, CPAR2_207880, CPAR2_207890,
CPAR2_207990, CPAR2_208030, CPAR2_208100, CPAR2_208130, CPAR2_208290, CPAR2_208360, CPAR2_208370, CPAR2_208400, CPAR2_208430, CPAR2_208450, CPAR2_208470, CPAR2_208480, CPAR2_208490, CPAR2_208530, CPAR2_208580, CPAR2_208590, CPAR2_208660, CPAR2_208740, CPAR2_208770, CPAR2_208850, CPAR2_208880, CPAR2_208930, CPAR2_209030, CPAR2_209040, CPAR2_209090,
CPAR2_209100, CPAR2_209120, CPAR2_209130, CPAR2_209170, CPAR2_209180, CPAR2_209190, CPAR2_209200, CPAR2_209210, CPAR2_209220, CPAR2_209250, CPAR2_209290, CPAR2_209300, CPAR2_209330, CPAR2_209360, CPAR2_209410, CPAR2_209430, CPAR2_209460, CPAR2_209470, CPAR2_209510, CPAR2_209540, CPAR2_209550, CPAR2_209580, CPAR2_209610, CPAR2_209650, CPAR2_209670,
CPAR2_209740, CPAR2_209760, CPAR2_209770, CPAR2_209790, CPAR2_209840, CPAR2_209870, CPAR2_209880, CPAR2_209910, CPAR2_209920, CPAR2_209980, CPAR2_209990, CPAR2_210030, CPAR2_210050, CPAR2_210060, CPAR2_210100, CPAR2_210130, CPAR2_210140, CPAR2_210180, CPAR2_210210, CPAR2_210310, CPAR2_210345, CPAR2_210370, CPAR2_210380, CPAR2_210410, CPAR2_210480,
CPAR2_210500, CPAR2_210510, CPAR2_210630, CPAR2_210670, CPAR2_210680, CPAR2_210730, CPAR2_210740, CPAR2_210750, CPAR2_210760, CPAR2_210770, CPAR2_210810, CPAR2_210830, CPAR2_210910, CPAR2_210940, CPAR2_210970, CPAR2_210980, CPAR2_211010, CPAR2_211030, CPAR2_211100, CPAR2_211220, CPAR2_211270, CPAR2_211290, CPAR2_211300, CPAR2_211330, CPAR2_211360,
CPAR2_211450, CPAR2_211470, CPAR2_211490, CPAR2_211520, CPAR2_211550, CPAR2_211560, CPAR2_211580, CPAR2_211590, IDH2, CPAR2_211620, CPAR2_211640, CPAR2_211700, CPAR2_211720, CPAR2_211780, CPAR2_211850, CPAR2_211900, CPAR2_211930, CPAR2_212020, CPAR2_212030, CPAR2_212050, CPAR2_212070, CPAR2_212120, CPAR2_212240, CPAR2_212250, CPAR2_212280,
CPAR2_212380, CPAR2_212390, CPAR2_212400, CPAR2_212420, CPAR2_212450, CPAR2_212500, CPAR2_212520, CPAR2_212540, CPAR2_212610, CPAR2_212630, CPAR2_212690, CPAR2_212700, CPAR2_212710, CPAR2_212720, CPAR2_212730, CPAR2_212760, CPAR2_212810, CPAR2_212900, CPAR2_212960, OCT1, CPAR2_213010, CPAR2_213050, CPAR2_213060, CPAR2_213070, SOD4,
CPAR2_213160, CPAR2_213170, CPAR2_213180, CPAR2_213190, CPAR2_213200, CPAR2_213250, CPAR2_213260, CPAR2_213340, CPAR2_213380, CPAR2_213400, CPAR2_213430, CPAR2_213480, CPAR2_213530, CPAR2_213580, CPAR2_213670, CPAR2_213740, CPAR2_213760, CPAR2_213780, CPAR2_213850, CPAR2_213860, CPAR2_213960, CPAR2_213970, CPAR2_214060, CPAR2_214080, CPAR2_214100,
CPAR2_214110, CPAR2_214130, CPAR2_214150, CPAR2_214160, CPAR2_300030, CPAR2_300070, CPAR2_300080, CPAR2_300090, CSA1, CPAR2_300130, CPAR2_300140, CPAR2_300230, CPAR2_300320, CPAR2_300330, CPAR2_300360, CPAR2_300410, CPAR2_300450, CPAR2_300500, CPAR2_300530, CPAR2_300550, CPAR2_300580, CPAR2_300620, CPAR2_300630, CPAR2_300640, CPAR2_300720,
CPAR2_300740, CPAR2_300870, CPAR2_300920, CPAR2_300940, CPAR2_300960, CPAR2_300980, CPAR2_301010, CPAR2_301100, CPAR2_301110, CPAR2_301150, CPAR2_301190, CPAR2_301240, CPAR2_301250, CPAR2_301260, CPAR2_301270, CPAR2_301280, CPAR2_301290, CPAR2_301430, CPAR2_301500, CPAR2_301510, CPAR2_301570, CPAR2_301600, CPAR2_301610, CPAR2_301630, CPAR2_301720,
CPAR2_301800, CPAR2_301840, CPAR2_301880, CPAR2_301960, CPAR2_302000, CPAR2_302040, CPAR2_302070, CPAR2_302090, CPAR2_302100, CPAR2_302150, CPAR2_302170, CPAR2_302280, CPAR2_302290, CPAR2_302300, CPAR2_302330, CPAR2_302440, CPAR2_302460, CPAR2_302470, CPAR2_302510, CPAR2_302550, CPAR2_302590, CPAR2_302620, CPAR2_302710, CPAR2_302760, CPAR2_302770,
CPAR2_302780, CPAR2_302890, CPAR2_302930, CPAR2_302940, CPAR2_302970, CPAR2_303050, CPAR2_303060, CPAR2_303070, CPAR2_303110, CPAR2_303120, CPAR2_303130, CPAR2_303160, CPAR2_303180, CPAR2_303270, CPAR2_303280, CPAR2_303300, CPAR2_303310, CPAR2_303330, CPAR2_303340, CPAR2_303350, CPAR2_303460, CPAR2_303530, CPAR2_303540, CPAR2_303560, CPAR2_303610,
CPAR2_303640, CPAR2_303650, CPAR2_303750, CPAR2_303800, CPAR2_303830, CPAR2_303840, CPAR2_303850, CPAR2_303910, CPAR2_303960, CPAR2_303970, CPAR2_304060, CPAR2_304070, CPAR2_304090, CPAR2_304100, CPAR2_304110, CPAR2_304120, CPAR2_304220, CPAR2_304230, CPAR2_304260, CPAR2_304330, CPAR2_304350, CPAR2_304360, CPAR2_400040, CPAR2_400070, CPAR2_400080,
CPAR2_400090, CPAR2_400095, CPAR2_400130, CPAR2_400190, CPAR2_400300, CPAR2_400310, CPAR2_400410, CPAR2_400430, CPAR2_400460, CPAR2_400470, CPAR2_400490, CPAR2_400520, CPAR2_400550, CPAR2_400600, CPAR2_400670, CPAR2_400690, CPAR2_400710, CPAR2_400730, CPAR2_400800, CPAR2_400840, CPAR2_400930, CPAR2_400960, CPAR2_400970, CPAR2_401000, CPAR2_401030,
CPAR2_401100, CPAR2_401170, CPAR2_401240, CPAR2_401270, CPAR2_401340, CPAR2_401370, CPAR2_401430, CPAR2_401510, CPAR2_401530, CPAR2_401540, CPAR2_401630, CPAR2_401640, CPAR2_401670, CPAR2_401680, CPAR2_401720, CPAR2_401730, CPAR2_401760, CPAR2_401920, CPAR2_401930, CPAR2_401960, CPAR2_402020, CPAR2_402070, CPAR2_402130, CPAR2_402160, CPAR2_402240,
CPAR2_402270, CPAR2_402280, CPAR2_402360, CPAR2_402440, CPAR2_402470, CPAR2_402510, CPAR2_402530, CPAR2_402540, CPAR2_402550, CPAR2_402560, CPAR2_402570, CPAR2_402630, CPAR2_402780, CPAR2_402830, CPAR2_402890, CPAR2_402900, RBT51, CPAR2_402920, CPAR2_402940, CPAR2_402960, CPAR2_402990, CPAR2_403050, CPAR2_403070, CPAR2_403130, CPAR2_403160,
CPAR2_403170, CPAR2_403240, CPAR2_403260, CPAR2_403280, CPAR2_403340, CPAR2_403360, CPAR2_403380, CPAR2_403390, CPAR2_403430, CPAR2_403440, CPAR2_403450, CPAR2_403470, CPAR2_403490, HWP1, CPAR2_403580, CPAR2_403690, CPAR2_403730, CPAR2_403750, CPAR2_403770, CPAR2_403790, CPAR2_403840, CPAR2_403860, CPAR2_403970, CPAR2_403990, CPAR2_404010,
CPAR2_404030, CPAR2_404100, CPAR2_404200, CPAR2_404240, CPAR2_404260, CPAR2_404280, CPAR2_404290, CPAR2_404340, CPAR2_404360, CPAR2_404380, CPAR2_404420, CPAR2_404530, CPAR2_404580, CPAR2_404650, CPAR2_404700, CPAR2_404730, ALS11, CPAR2_404830, ERG6, CPAR2_405020, CPAR2_405030, CPAR2_405060, CPAR2_405080, CPAR2_405090, CPAR2_405100,
CPAR2_405150, CPAR2_405180, CPAR2_405230, CPAR2_405250, CPAR2_405350, CPAR2_405450, NCE102, CPAR2_405530, CPAR2_405560, CPAR2_405630, CPAR2_405640, CPAR2_405720, CPAR2_405750, CPAR2_405820, CPAR2_405840, CPAR2_405900, CPAR2_405910, CPAR2_405920, CPAR2_405930, CPAR2_406000, CPAR2_406020, CPAR2_406030, CPAR2_406070, CPAR2_406080, CPAR2_406100,
CPAR2_406120, CPAR2_406130, CPAR2_406190, CPAR2_406210, CPAR2_406220, CPAR2_406270, CPAR2_406280, CPAR2_406310, CPAR2_406380, CPAR2_406470, CPAR2_406530, CPAR2_406560, CPAR2_406580, CPAR2_406600, ERG9, CPAR2_406770, CPAR2_406840, CPAR2_406860, CPAR2_406910, CPAR2_406920, CPAR2_406950, CPAR2_406970, CPAR2_407040, CPAR2_407090, CPAR2_407160,
CPAR2_407180, CPAR2_407290, CPAR2_407300, CPAR2_407330, CPAR2_407340, CPAR2_407360, CPAR2_407370, CPAR2_407400, CPAR2_407540, CPAR2_407560, CPAR2_407570, CPAR2_407590, CPAR2_407620, CPAR2_407760, CPAR2_407770, CPAR2_407810, CPAR2_407870, CPAR2_407900, CPAR2_407910, CPAR2_407920, CPAR2_407930, CPAR2_500020, CPAR2_500030, CPAR2_500070, CPAR2_500080,
CPAR2_500150, CPAR2_500190, CPAR2_500210, CPAR2_500230, CPAR2_500280, CPAR2_500290, CPAR2_500320, CPAR2_500330, CPAR2_500350, CPAR2_500360, CPAR2_500380, CPAR2_500400, CPAR2_500440, CPAR2_500530, CPAR2_500550, CPAR2_500560, CPAR2_500570, CPAR2_500610, CPAR2_500650, CPAR2_500680.1, CPAR2_500700, CPAR2_500720, CPAR2_500730, CPAR2_500780, CPAR2_500850,
SAP10, CPAR2_500940, CPAR2_500960, CPAR2_501030, CPAR2_501080, CPAR2_501130, CPAR2_501200, CPAR2_501240, CPAR2_501300, CPAR2_501320, CPAR2_501370, CPAR2_501415, CPAR2_501430, CPAR2_501440, CPAR2_501460, CPAR2_501480, CPAR2_501510, CPAR2_501670, CPAR2_501690, CPAR2_501750, CPAR2_501820, CPAR2_501830, CPAR2_501840, CPAR2_501850, CPAR2_501860,
CPAR2_501890, CPAR2_501940, CPAR2_501950, CPAR2_501960, CPAR2_501970, CPAR2_501980, CPAR2_502030, CPAR2_502200, CPAR2_502220, CPAR2_502270, CPAR2_502290, CPAR2_502330, CPAR2_502440, CPAR2_502520, CPAR2_502530, CPAR2_502620, CPAR2_502660, CPAR2_502680, CPAR2_502690, CPAR2_502810, CPAR2_502840, CPAR2_502860, CPAR2_502870, CPAR2_502910, CPAR2_502960,
ERG4, CPAR2_502990, CPAR2_503010, CPAR2_503120, CPAR2_503140, CPAR2_503300, CPAR2_503320, CPAR2_503330, CPAR2_503350, CPAR2_503410, CPAR2_503440, CPAR2_503495, CPAR2_503510, CPAR2_503560, CPAR2_503580, CPAR2_503660, CPAR2_503690, CPAR2_503720, CPAR2_503760, CPAR2_503770, CPAR2_503790, CPAR2_503820, CPAR2_503930, CPAR2_503970, CPAR2_504020,
CPAR2_504040, CPAR2_504070, CPAR2_504100, CPAR2_504120, CPAR2_504140, CPAR2_504160, CPAR2_504200, CPAR2_600050, CPAR2_600100, CPAR2_600120, CPAR2_600180, CPAR2_600210, CPAR2_600310, CPAR2_600320, CPAR2_600370, CPAR2_600400, CPAR2_600420, HYR31, CPAR2_600440, CPAR2_600480, CPAR2_600580, CPAR2_600680, CPAR2_600740, CPAR2_600800, CPAR2_600880,
CPAR2_600890, CPAR2_600900, CPAR2_600930, CPAR2_601000, CPAR2_601010, CPAR2_601040, CPAR2_601130, CPAR2_601230, CPAR2_601240, CPAR2_601260, CPAR2_601280, CPAR2_601400, CPAR2_601420, CPAR2_601520, CPAR2_601530, CPAR2_601620, CPAR2_601630, CPAR2_601790, CPAR2_601910, CPAR2_601930, CPAR2_601960, CPAR2_602000, CPAR2_602030, CPAR2_602040, CPAR2_602120,
CPAR2_602135, CPAR2_602180, CPAR2_602210, CPAR2_602230, CPAR2_602270, CPAR2_602280, CPAR2_602290, CPAR2_602300, CPAR2_602310, CPAR2_602320, CPAR2_602360, CPAR2_602410, CPAR2_602420, CPAR2_602440, CPAR2_602480, CPAR2_602540, CPAR2_602580, CPAR2_602650, CPAR2_602680, CPAR2_602730, CPAR2_602780, CPAR2_602800, CPAR2_602810, CPAR2_602820, CPAR2_602880,
CPAR2_602900, CPAR2_602990, CPAR2_603000, CPAR2_603020, CPAR2_603050, CPAR2_603060, CPAR2_603130, CPAR2_603190, CPAR2_603375, CPAR2_603430, CPAR2_603440, CPAR2_603450, CPAR2_603470, CPAR2_603560, CPAR2_603570, CPAR2_603590, CPAR2_603610, CPAR2_603690, CPAR2_603720, CPAR2_700070, CPAR2_700170, CPAR2_700190, CPAR2_700210, CPAR2_700240, CPAR2_700250,
CPAR2_700260, CPAR2_700290, CPAR2_700310, CPAR2_700370, CPAR2_700430, CPAR2_700450, CPAR2_700480, CPAR2_700510, CPAR2_700540, CPAR2_700580, CPAR2_700590, CPAR2_700780, CPAR2_700810, CPAR2_701070, CPAR2_701090, CPAR2_701120, CPAR2_701130, CPAR2_701160, CPAR2_701190, CPAR2_701200, CPAR2_701280, CPAR2_701320, CPAR2_701330, CPAR2_701350, CPAR2_701370,
CPAR2_701380, CPAR2_701400, CPAR2_701470, CPAR2_701520, CPAR2_701540, CPAR2_701710, CPAR2_701720, CPAR2_701820, CPAR2_701910, CPAR2_701960, CPAR2_702000, CPAR2_702110, CPAR2_702160, CPAR2_702170, CPAR2_702190, CPAR2_702200, CPAR2_702210, CPAR2_702220, CPAR2_702280, CPAR2_702320, CPAR2_702390, CPAR2_702420, CPAR2_702470, CPAR2_702500, CPAR2_702520,
CPAR2_702530, CPAR2_702570, CPAR2_702580, CPAR2_702600, CPAR2_702610, CPAR2_702620, CPAR2_702750, CPAR2_702820, CPAR2_702870, CPAR2_703020, CPAR2_703040, CPAR2_703070, CPAR2_703150, CPAR2_703180, CPAR2_703220, CPAR2_703370, CPAR2_703430, CPAR2_703440, CPAR2_703500, CPAR2_703520, CPAR2_703540, CPAR2_703640, CPAR2_703650, CPAR2_703680, CPAR2_703740,
CPAR2_703770, CPAR2_703790, CPAR2_703850, CPAR2_703860, CPAR2_703930, CPAR2_703940, CPAR2_703970, CPAR2_703980, CPAR2_704050, CPAR2_704090, CPAR2_704120, CPAR2_704160, CPAR2_704200, CPAR2_704230, CPAR2_704240, CPAR2_800030, CPAR2_800120, CPAR2_800270, CPAR2_800280, CPAR2_800310, CPAR2_800330, CPAR2_800380, CPAR2_800400, CPAR2_800480, CPAR2_800530,
CPAR2_800620, CPAR2_800650, CPAR2_800730, CPAR2_800740, CPAR2_800780, CPAR2_800800, CPAR2_800820, CPAR2_800840, CPAR2_800850, CPAR2_800860, CPAR2_800910, CPAR2_800920, CPAR2_800930, CPAR2_800950, CPAR2_801030, CPAR2_801040, CPAR2_801090, CPAR2_801120, CPAR2_801170, CPAR2_801190, CPAR2_801350, CPAR2_801360, CPAR2_801400, CPAR2_801430, CPAR2_801450,
CPAR2_801520, CPAR2_801530, CPAR2_801590, CPAR2_801610, CPAR2_801640, CPAR2_801680, CPAR2_801780, CPAR2_801830, CPAR2_801840, CPAR2_801920, CPAR2_801930, CPAR2_801940, CPAR2_801980, CPAR2_802040, CPAR2_802110, CPAR2_802120, CPAR2_802150, CPAR2_802160, CPAR2_802220, CPAR2_802250, CPAR2_802260, CPAR2_802270, CPAR2_802320, CPAR2_802340, CPAR2_802350,
CPAR2_802380, CPAR2_802440, CPAR2_802550, CPAR2_802600, CPAR2_802680, CPAR2_802700, CPAR2_802740, CPAR2_802770, CPAR2_802800, CPAR2_802850, CPAR2_802860, CPAR2_802890, CPAR2_802900, CPAR2_802920, CPAR2_802970, CPAR2_803030, CPAR2_803040, CPAR2_803060, CPAR2_803080, CPAR2_803120, CPAR2_803140, CPAR2_803245, CPAR2_803260, CPAR2_803290, CPAR2_803350,
CPAR2_803440, CPAR2_803450, CPAR2_803530, CPAR2_803560, CPAR2_803570, CPAR2_803590, CPAR2_803610, CPAR2_803620, CPAR2_803630, CPAR2_803640, CPAR2_803720, CPAR2_803750, CPAR2_803780, CPAR2_803810, CPAR2_803880, CPAR2_803920, CPAR2_803970, CPAR2_803980, CPAR2_804000, CPAR2_804060, CPAR2_804100, CPAR2_804110, CPAR2_804130, CPAR2_804190, CPAR2_804270,
CPAR2_804320, CPAR2_804340, CPAR2_804360, CPAR2_804380, CPAR2_804410, CPAR2_804460, CPAR2_804470, CPAR2_804490, CPAR2_804500, CPAR2_804530, CPAR2_804560, CPAR2_804570, CPAR2_804590, CPAR2_804610, CPAR2_804620, CPAR2_804760, CPAR2_804780, CPAR2_804790, CPAR2_804800, CPAR2_804820, CPAR2_804830, CPAR2_804850, CPAR2_804860, CPAR2_804930, CPAR2_804970,
CPAR2_805010, CPAR2_805060, CPAR2_805160, CPAR2_805170, CPAR2_805190, CPAR2_805210, CPAR2_805230, CPAR2_805300, CPAR2_805330, CPAR2_805380, CPAR2_805430, CPAR2_805440, CPAR2_805460, CPAR2_805530, CPAR2_805550, CPAR2_805570, CPAR2_805580, CPAR2_805610, CPAR2_805620, CPAR2_805630, CPAR2_805660, CPAR2_805680, CPAR2_805740, CPAR2_805770, CPAR2_805800,
CPAR2_805860, CPAR2_805920, CPAR2_805950, CPAR2_805990, CPAR2_806090, CPAR2_806100, CPAR2_806190, CPAR2_806230, CPAR2_806240, CPAR2_806290, CPAR2_806310, CPAR2_806320, CPAR2_806330, CPAR2_806350, CPAR2_806360, CPAR2_806430, CPAR2_806450, PIR1, CPAR2_806510, CPAR2_806520, CPAR2_806680, CPAR2_806730, CPAR2_806810, CPAR2_806870, CPAR2_806890,
CPAR2_806960, CPAR2_806980, CPAR2_807010, CPAR2_807020, CPAR2_807040, CPAR2_807220, CPAR2_807390, CPAR2_807570, CPAR2_807600, CPAR2_807610, CPAR2_807630, CPAR2_807690, CPAR2_807700, CPAR2_807800, CPAR2_807840, CPAR2_807870, CPAR2_807890, CPAR2_807900, CPAR2_807920, CPAR2_807980, CPAR2_807990, CPAR2_808020, CPAR2_808040, CPAR2_808070, CPAR2_808090,
CPAR2_808180, CPAR2_808200, CPAR2_808210, CPAR2_808240, CPAR2_808250, CPAR2_808260, CPAR2_808280, CPAR2_808390, CPAR2_808400, CPAR2_808480, CPAR2_808490, CPAR2_808530, CPAR2_808600, CPAR2_808620, CPAR2_808700, CPAR2_808770, CPAR2_808800, CPAR2_808820, CPAR2_808840, CPAR2_808860, CPAR2_808870, CPAR2_808880, CPAR2_808900, CPAR2_808940, CPAR2_808990,
CPAR2_809000, CPAR2_809040, CPR-C1, CYC1, CapafMp01, CapafMp06.1, CapafMr01, CapafMr02, DED81, ECM331, ECM42, EFG1, EFH1, ERG11, FAS1, FAS2, FET3, FRP1, FTR1, GCN3, GCV2, GDH3, GLK1, HIS1, HIS7,
HSP60, ICL1, ILV2, ILV3, KGD1, KRE1, LYS1, MDJ1, MDR1, MES1, MGE1, MGM101, MLS1, MNP1, MRPL4, MTP1, NAR1, OLE1, PDA1, PDC11, PGA30, REI1, RHD3, SADH, SCR3,
SFC1, SMF12, SOU2, TPO3, TRP3, TYS1, UPC2, URA3, WSC1, YHM2, YWP1, ZWF1, tK(UUU)1, tV(AAC)1, ITS1, ITS2

RNA-seq analysis - WT vs TF Deletion (indirect evidence; PMID 25233198). Strain CLIB214. Condition: Grown in SD medium with 50 mM glucose at 37 ºC to and A600 of 1. Transcription factor gene deletion. Genes positively regulated (1647):
ACB1, ALD5, ALS3, ARO3, ARO4, ASN1, BAT22, BUL1, CDR1, CFL5, CPA2, CPAR2_100120, CPAR2_100150, CPAR2_100280, CPAR2_100330, CPAR2_100350, CPAR2_100360, CPAR2_100400, CPAR2_100420, HBT3, CPAR2_100480, CPAR2_100510, CPAR2_100520, CPAR2_100590, CPAR2_100730,
